PRDX1 (peroxiredoxin 1)
Homo sapiens, PhosphoSitePlus regulatory sites

Protein type: EC 1.11.1.15; Nuclear receptor co-regulator; Oxidoreductase
UniProt: Q06830

Modified sites with a known effect (4):
- S32 phosphorylation: QFKDISLsDYKGKYV | domain AhpC-TSA | function: protein conformation; enzymatic activity, induced | process: apoptosis, altered | PMID 20647304
- T90 phosphorylation: CHLAWVNtPKKQGGL | domain AhpC-TSA | function: molecular association, regulation; enzymatic activity, inhibited; protein conformation | protein binding: PRDX1 (induced) | PMID 11986303; 16376335; 23386615
- T183 phosphorylation: GWKPGSDtIKPDVQK | domain 1-cysPrx_C | function: enzymatic activity, inhibited | PMID 23386615
- Y194 phosphorylation: DVQKSKEyFSKQK__ | domain 1-cysPrx_C | function: molecular association, regulation; intracellular localization; enzymatic activity, inhibited | protein binding: NOX1 (induced) | PMID 20178744
